L-threonine biosynthesis in Burkholderia ambifaria (strain ATCC BAA-244 / DSM 16087 / CCUG 44356 / LMG 19182 / AMMD) (Burkholderia cepacia (strain AMMD))

Class: Amino-acid biosynthesis

Sub-pathway: L-threonine from L-aspartate
Step 4 of 5: Homoserine kinase, gene thrB (Bamb_3235), UniProt Q0BAN2, EC 2.7.1.39
  L-homoserine + ATP = O-phospho-L-homoserine + ADP + H(+) [RHEA:13985]
  Evidence for the pathway: by sequence model
